Tnfrsf13c (MGI:MGI:1919299)
Organism: Mus musculus
Type: Gene Ontology causal activity model

Annotated activities:
- Tnfrsf13c acts causally upstream of or within positive regulation of germinal center formation [mutant phenotype: PMID 14557413]
- Tnfrsf13c acts causally upstream of or within regulation of immune response [mutant phenotype: PMID 15368291]
- Tnfrsf13c acts causally upstream of or within B cell costimulation [direct assay: PMID 15240667]
- Tnfrsf13c acts causally upstream of or within B cell homeostasis (occurs in spleen) [mutant phenotype: PMID 14557413]
- Tnfrsf13c acts causally upstream of or within T cell costimulation [direct assay: PMID 15240667]
- Tnfrsf13c acts causally upstream of or within positive regulation of B cell proliferation [direct assay: PMID 15240667]
- Tnfrsf13c acts causally upstream of or within positive regulation of T cell proliferation [direct assay: PMID 15368291]
- Tnfrsf13c acts causally upstream of or within positive regulation of type II interferon production [mutant phenotype: PMID 15368291]
Other statements:
- Tnfrsf13c (located in external side of plasma membrane (part of T cell)) [direct assay: PMID 15240667]
- Tnfrsf13c (located in membrane) [sequence orthology: PMID 11509692]